A biochemical reaction

[Equation]
FAD <=> AMP + Riboflavin cyclic-4',5'-phosphate

[Compounds]
FAD (C00016, C27H33N9O15P2)
AMP (C00020, C10H14N5O7P)
Riboflavin cyclic-4',5'-phosphate (C16071, C17H19N4O8P)

[Substrate-product pairs]
FAD / AMP (RC00002)
FAD / Riboflavin cyclic-4',5'-phosphate (RC01782)

The reaction described above: FAD AMP-lyase (cyclic-FMN-forming)
KEGG reaction R07636

[Enzymes]
FAD-AMP lyase (cyclizing) (EC 4.6.1.15)

[Cross-references]
RHEA: 13732
